Curated chemical-gene interactions, Comparative Toxicogenomics Database
Organism: Mus musculus

Interactions in context:
- the compound inhibits the reaction [microcystin RR results in increased expression of AGT protein] (PMID 28330766)

Effects on cell and tissue processes:
- the compound inhibits the reaction [microcystin RR affects regulation of urine volume] (PMID 28330766)

Compound: aliskiren (MeSH C446481)
